MNXR167943: reaction in the MetaNetX namespace

Reaction: 1-dodecanoyl-sn-glycerol (MNXM1105688) + H(+) (MNXM1) + phosphocholine (MNXM229) = 1-dodecanoyl-sn-glycero-3-phosphocholine (MNXM69057) + H2O (WATER)
Mass and charge balanced.
Compounds:
- 1-dodecanoyl-sn-glycerol (MNXM1105688; chebi:75529), C15H30O4, charge 0, SMILES CCCCCCCCCCCC(=O)OC[C@@H](O)CO
- H(+) (MNXM1; mnx:PROTON), H, charge 1, SMILES [H+]
- phosphocholine (MNXM229; chebi:295975), C5H13NO4P, charge -1, SMILES C[N+](C)(C)CCOP(=O)([O-])[O-]
- 1-dodecanoyl-sn-glycero-3-phosphocholine (MNXM69057; chebi:74966), C20H42NO7P, charge 0, SMILES CCCCCCCCCCCC(=O)OC[C@@H](O)COP(=O)([O-])OCC[N+](C)(C)C
- H2O (WATER; mnx:WATER), H2O, charge 0, SMILES [H]O[H]

The same reaction in each source database:
- Rhea 41127: 1-dodecanoyl-sn-glycero-3-phosphocholine + H2O = 1-dodecanoyl-sn-glycerol + phosphocholine + H(+)
